Signaling through mammalian and Drosophila Toll-family receptors (TLRs)
Fly immunity: great expectations. Ruslan Medzhitov, et al. Genome Biol. 2000;1(1):reviews106.1-reviews106.4. PMC138838, Figure 1

Signaling through mammalian and Drosophila Toll-family receptors (TLRs). The left-hand side of the figure shows signaling through mammalian TLR4 in response to bacterial lipopolysaccharide (LPS). LPS monomers from bacterial membranes bind to LPS-binding protein (LBP) which transfers the LPS monomer to CD14 in the membrane of phagocytes. CD14 and MD2 promote the binding of LPS to TLR4 which signals to the cell interior. Binding of LPS by TLR4 recruits the adaptor molecule MyD88 to the cytoplasmic domain of the receptor and MyD88 in turn binds to TRAF6, which binds the serine-threonine kinase IRAK. This complex is believed to activate the phosphorylation of the two subunits of the NFκB kinase (NIK) and cause them to form a heterodimer, IκB kinase (IKK). The IKK dimer then phosphorylates IκB, causing it to dissociate from NFκB which is thereby released to migrate to the nucleus and bind to DNA, activating the transcription of genes encoding inflammatory mediators. The right-hand side of the figure shows signaling through Drosophila Toll in response to fungal components. Components of the fungal cell wall are believed to activate a protease which cleaves the precursor proSpätzle to Spätzle, the ligand for Toll. In the Drosophila pathway, Tube and Pelle are homologous to MyD88 and TRAF6, and Cactus and Dif are homologous to IκB and NFκB. The intervening components in the Drosophila pathway are not known. MyD88 and TRAF6, and Tube and Pelle, bind through a motif known as the death domain which occurs widely in regulatory interactions including those that mediate apoptosis. Modified from Immunity by Anthony DeFranco, Richard Locksley and Miranda Robertson, to be published by New Science Press Ltd.

Possible Homo sapiens genes, matched automatically to the figure's text: LBP, TLR4, CD14, MYD88
